Reaction: L-histidine (MNXM1107769) + L-methionine (MNXM738804) + L-glutamate (MNXM741173) = Glutamyl-Methioninyl-Histidine (MNXM744719) + 2 H2O (WATER)
Mass and charge balanced.
Compounds:
- L-histidine (MNXM1107769; chebi:57595), C6H9N3O2, charge 0, SMILES [NH3+][C@@H](CC1=CNC=N1)C(=O)[O-]
- L-methionine (MNXM738804; chebi:57844), C5H11NO2S, charge 0, SMILES CSCC[C@H]([NH3+])C(=O)[O-]
- L-glutamate (MNXM741173; chebi:29985), C5H8NO4, charge -1, SMILES [NH3+][C@@H](CCC(=O)[O-])C(=O)[O-]
- Glutamyl-Methioninyl-Histidine (MNXM744719; biggM:glumethis), C16H24N5O6S, charge -1, SMILES CSCCC(NC(=O)[C@H](N)CCC(=O)[O-])C(=O)N[C@H](CC1=CNC=N1)C(=O)O
- H2O (WATER; mnx:WATER), H2O, charge 0, SMILES [H]O[H]

The same reaction in each source database:
- BiGG: L-Glutamate + L-Histidine + L-Methionine = 2 H2O H2O + Glutamyl-Methioninyl-Histidine
- VMH: 2 Water + Glutamyl-Methioninyl-Histidine => L-glutamate + L-methionine + L-histidine

Names: Metabolism (Formation/Degradation) of GluMetHis

Source identifiers: BiGG GLUMETHISr, VMH GLUMETHISr
MetaNetX MNXR157825
